Organism: Homo sapiens
Assembly: Heterodimer

Components:
- FOSL1 (Fos-related antigen 1, UniProt P15407), 1 copy
- ATF3 (Cyclic AMP-dependent transcription factor ATF-3, UniProt P18847), 1 copy

Evidence: physical interaction evidence used in manual assertion (ECO:0000353); intact:EBI-26588075
References: PMID 32922364, PMID 28186491, PMID 23661758

Complex: bZIP transcription factor complex, ATF3-FOSL1
Complex Portal accession: CPX-6478

Transcription factor complex which binds to a specific DNA consensus sequence to regulate transcription. The DNA recognition sequence depends on the composition of the bZIP dimer with the complex either binding to the preferred region of one of the partners or to a novel bZIP cognate site.

Properties: Dimerization is mediated by the basic leucine-zipper (bZIP) 60-80 amino acid domain, consisting of a highly conserved DNA binding basic region and a more diversified leucine zipper dimerization region. The latter domain adopts an alpha helical structure where leucine, or leucine-like, side chains line up on the same side of the helix and interact with the alpha helix of the leucine zipper of the other family member to enable dimer formation. DNA binding specificity appears to be linked to low-affinity binding sites which guide transcription factors to their cognate target sites.

Gene Ontology: RNA polymerase II transcription regulatory region sequence-specific DNA binding (GO:0000977); RNA polymerase II transcription regulator complex (GO:0090575); nucleus (GO:0005634); DNA-binding transcription factor activity, RNA polymerase II-specific (GO:0000981); regulation of transcription by RNA polymerase II (GO:0006357)